Kinetic measurements of one enzymatic reaction
Streptomyces coelicolor: laccase (EC 1.10.3.2), SCO6712 (Q9XAL8). Source: Biochemical studies of the multicopper oxidase (small laccase) from Streptomyces coelicolor using bioactive phytochemicals and site- directed mutagenesis (PMID 23815400).
  forward direction; cofactor Cu2+; rate law Michaelis-Menten; recombinant; pH 7, 60 °C; concentration(unknown compound) 0.006 mg/ml, kcat/Km(Quercetin) 6000 ± 2000 M^-1 s^-1, Km(Quercetin) 0.0012 ± 0.0004 M, concentration(Quercetin) 0.0001 to 0.0035 M, kcat 6.9 ± 0.7 s^-1

Reaction: O2 + Quercetin <-> 2 H2O + Oxidized donor (SABIO-RK)